Possible Homo sapiens genes, matched automatically to the figure's text: TGFB1, TGFB2, TGFB3, SMAD1, SMAD4, SMAD5, SMAD6, SMAD7, SMAD9, SMAD2, SMAD3, ACTA1, SERPINE1, SLC45A2, COL1A1, COL11A1

Caption: Schematic diagram demonstrating the mechanism through which neoagarooligosaccharides (NAOs) protect against hepatic fibrosis via inhibition of TGF-β/Smad signaling pathway.
Paper: Neoagarooligosaccharide Protects against Hepatic Fibrosis via Inhibition of TGF-β/Smad Signaling Pathway. Ji Hye Yang, et al. Int J Mol Sci. 2021 Feb;22(4):2041. PMC7922480, F6
Pathway figure: Schematic diagram demonstrating the mechanism through which neoagarooligosaccharides (NAOs) protect against hepatic fibrosis via inhibition of TGFB/Smad signaling pathway
